Ubiquinone
Homo sapiens, Comparative Toxicogenomics Database, MeSH D014451

Interactions in context:
- [Glutamic Acid co-treated with malic acid co-treated with Ubiquinone] inhibits the reaction [chromium hexavalent ion results in increased activity of CASP3 protein] (PMID 24732427)
- Ubiquinone inhibits the reaction [chromium hexavalent ion results in increased activity of CASP3 protein] (PMID 24732427)
- Ubiquinone inhibits the reaction [linsidomine results in increased expression of CASP3 mRNA] (PMID 12880480)
- COQ8A protein results in increased chemical synthesis of Ubiquinone (PMID 18319072)
- [Ubiquinone co-treated with Niacin co-treated with Riboflavin] promotes the reaction [Tamoxifen results in decreased expression of CXCL8 protein] (PMID 17516992)
- 2-cyano-3-hydroxy-N-(4-(trifluoromethyl)phenyl)-2-hepten-6-ynamide inhibits the reaction [Ubiquinone affects the reaction [DHODH protein results in increased oxidation of 4,5-dihydroorotic acid]] (PMID 11248707)
- teriflunomide inhibits the reaction [Ubiquinone affects the reaction [DHODH protein results in increased oxidation of 4,5-dihydroorotic acid]] (PMID 11248707)
- Ubiquinone affects the reaction [DHODH protein results in increased oxidation of 4,5-dihydroorotic acid] (PMID 11248707)
- X 910279 inhibits the reaction [Ubiquinone affects the reaction [DHODH protein results in increased oxidation of 4,5-dihydroorotic acid]] (PMID 11248707)
- [Ubiquinone co-treated with Niacin co-treated with Riboflavin] promotes the reaction [Tamoxifen results in decreased expression of IL1B protein] (PMID 17516992)
- [Ubiquinone co-treated with Niacin co-treated with Riboflavin] promotes the reaction [Tamoxifen results in decreased expression of IL6 protein] (PMID 17516992)
- Ubiquinone inhibits the reaction [Glycochenodeoxycholic Acid results in decreased expression of NOS3] (PMID 20020783)
- Ubiquinone inhibits the reaction [Glycochenodeoxycholic Acid results in decreased expression of NOS3 mRNA] (PMID 20020783)
- Ubiquinone inhibits the reaction [Glycochenodeoxycholic Acid results in decreased expression of NOS3 protein] (PMID 20020783)
- [Niacin co-treated with Ubiquinone co-treated with Riboflavin] results in increased expression of PARP1 protein (PMID 18377693)
- [Ubiquinone co-treated with Niacin co-treated with Riboflavin] promotes the reaction [Tamoxifen results in decreased expression of TNF protein] (PMID 17516992)

Effects on cell and tissue processes:
- [Glutamic Acid co-treated with malic acid co-treated with Ubiquinone] affects ATP metabolic process, in HeLa Cells (PMID 24732427)
- [[Glutamic Acid co-treated with malic acid co-treated with Ubiquinone] affects ATP metabolic process] which results in increased abundance of Adenosine Triphosphate, in HeLa Cells (PMID 24732427)
- [Glutamic Acid co-treated with malic acid co-treated with Ubiquinone] inhibits the reaction [[chromium hexavalent ion affects ATP metabolic process] which results in decreased abundance of Adenosine Triphosphate], in HeLa Cells (PMID 24732427)
- Ubiquinone inhibits the reaction [[chromium hexavalent ion affects ATP metabolic process] which results in decreased abundance of Adenosine Triphosphate], in HeLa Cells (PMID 24732427)
- [Glutamic Acid co-treated with malic acid co-treated with Ubiquinone] inhibits the reaction [chromium hexavalent ion results in decreased cellular respiration], in HeLa Cells, Mitochondria (PMID 24732427)
- [Glutamic Acid co-treated with malic acid co-treated with Ubiquinone] results in increased cellular respiration, in HeLa Cells, Mitochondria (PMID 24732427)
- Ubiquinone inhibits the reaction [chromium hexavalent ion results in decreased cellular respiration], in HeLa Cells, Mitochondria (PMID 24732427)
- Ubiquinone inhibits the reaction [alpha-Tocopherol results in increased membrane lipid catabolic process] (PMID 8963727)
